MNXR153378: 7,8-didemethyl-8-hydroxy-5-deazariboflavin synthetase

Reaction: 7,8-didemethyl-8-hydroxy-5-deazariboflavin + 2 H(+) + oxalate + NH4(+) + 2 NADPH = 4--1-D-Ribitylamino-5-aminouracil + 3-(4-hydroxyphenyl)pyruvate + 2 NADP(+) + H2O
Mass and charge balanced.
Compounds:
- 7,8-didemethyl-8-hydroxy-5-deazariboflavin (MNXM1364187; chebi:43034), C16H17N3O7, charge 0, SMILES O=C1N=C2C(=CC3=CC=C(O)C=C3N2C[C@H](O)[C@H](O)[C@H](O)CO)C(=O)N1
- H(+) (MNXM1; mnx:PROTON), H, charge 1, SMILES [H+]
- oxalate (MNXM291; chebi:30623), C2O4, charge -2, SMILES O=C([O-])C(=O)[O-]
- NH4(+) (MNXM729302; chebi:28938), H4N, charge 1, SMILES [H][N+]([H])([H])[H]
- NADPH (MNXM738702; chebi:57783), C21H26N7O17P3, charge -4, SMILES NC(=O)C1=CN([C@@H]2O[C@H](COP(=O)([O-])OP(=O)([O-])OC[C@H]3O[C@@H](N4C=NC5=C4N=CN=C5N)[C@H](OP(=O)([O-])[O-])[C@@H]3O)[C@@H](O)[C@H]2O)C=CC1
- 4--1-D-Ribitylamino-5-aminouracil (MNXM1371814; seedM:cpd02882), C9H16N4O6, charge 0, SMILES NC1C(=O)NC(=O)N=C1NC[C@H](O)[C@H](O)[C@H](O)CO
- 3-(4-hydroxyphenyl)pyruvate (MNXM153; chebi:36242), C9H7O4, charge -1, SMILES O=C([O-])C(=O)CC1=CC=C(O)C=C1
- NADP(+) (MNXM5; chebi:58349), C21H25N7O17P3, charge -3, SMILES NC(=O)C1=CC=C[N+]([C@@H]2O[C@H](COP(=O)([O-])OP(=O)([O-])OC[C@H]3O[C@@H](N4C=NC5=C4N=CN=C5N)[C@H](OP(=O)([O-])[O-])[C@@H]3O)[C@@H](O)[C@H]2O)=C1
- H2O (WATER; mnx:WATER), H2O, charge 0, SMILES [H]O[H]

The same reaction in each source database:
- ModelSEED rxn10499 (7,8-didemethyl-8-hydroxy-5-deazariboflavin synthetase; DMHDRFS): H2O + 2 NADP + p-hydroxyphenylpyruvate + 4--1-D-Ribitylamino-5-aminouracil = 2 NADPH + NH3 + 3 H+ + Oxalate + 7,8-didemethyl-8-hydroxy-5-deazariboflavin
